Organism: Homo sapiens
Source: CollecTRI2
Regulator class: DNA-binding transcription factor
Content: signed links from curated resources and from text mining of abstracts (ExTRI2); counts in brackets are statements of an increase or a decrease

Activated targets (13):
- ANPEP (alanyl aminopeptidase, membrane): SIGNOR (2 up, 0 down); PMID 20440264
- BAX (BCL2 associated X, apoptosis regulator): ExTRI2; PMID 33256112
- ERMAP (erythroblast membrane associated protein (Scianna blood group)): SIGNOR (2 up, 0 down); PMID 20440264
- HOXB4 (homeobox B4): ExTRI2; PMID 27175594
- INHBA (inhibin subunit beta A): SIGNOR (2 up, 0 down); PMID 20440264
- KDR (kinase insert domain receptor): SIGNOR (2 up, 0 down); PMID 20440264
- KLF1 (KLF transcription factor 1): ExTRI2; PMID 35328612
- PTGS2 (prostaglandin-endoperoxide synthase 2): SIGNOR (2 up, 0 down); PMID 20440264
- RALGPS1 (Ral GEF with PH domain and SH3 binding motif 1): SIGNOR (2 up, 0 down); PMID 20440264
- SIX1 (SIX homeobox 1): ExTRI2; PMID 30529252
- SPON1 (spondin 1): SIGNOR (2 up, 0 down); PMID 20440264
- TAL1 (TAL bHLH transcription factor 1, erythroid differentiation factor): ExTRI2; PMID 35328612
- UGT8 (UDP glycosyltransferase 8): SIGNOR (2 up, 0 down); PMID 20440264

Repressed targets (11):
- NPTX1 (neuronal pentraxin 1): GOA, SIGNOR (0 up, 4 down); PMID 20440264
- PTGER1 (prostaglandin E receptor 1): GOA, SIGNOR (0 up, 4 down); PMID 20440264
- BPI (bactericidal permeability increasing protein): GOA, SIGNOR (0 up, 4 down); PMID 20440264
- CXCL14 (C-X-C motif chemokine ligand 14): ExTRI2 (3 up, 2 down); PMID 31640472, 36335463, 25822025
- EGR1 (early growth response 1): SIGNOR (0 up, 3 down); PMID 20440264
- DKK3 (dickkopf Wnt signaling pathway inhibitor 3): GOA, SIGNOR (0 up, 4 down); PMID 20440264
- FGF7 (fibroblast growth factor 7): ExTRI2, GOA, SIGNOR (0 up, 4 down); PMID 20440264
- BDKRB2 (bradykinin receptor B2): ExTRI2, GOA, SIGNOR (0 up, 4 down); PMID 20440264, 21602894
- CELF2 (CUGBP Elav-like family member 2): GOA, SIGNOR (0 up, 4 down); PMID 20440264
- PHYHIPL (phytanoyl-CoA 2-hydroxylase interacting protein like): GOA, SIGNOR (0 up, 4 down); PMID 20440264
- COL9A3 (collagen type IX alpha 3 chain): GOA, SIGNOR (0 up, 4 down); PMID 20440264

Targets with no sign in the literature, given a positive sign by the database's default rules (3):
- FOXJ1 (forkhead box J1): ExTRI2; PMID 28746823
- SHH (sonic hedgehog signaling molecule): GEREDB; PMID 16457994
- SOX9 (SRY-box transcription factor 9): ExTRI2; PMID 28746823

Regulator: IRX1 (iroquois homeobox 1)
